SPO7 (SGD:S000000007)
Organism: Saccharomyces cerevisiae S288C
Type: Gene Ontology causal activity model

Annotated activities:
- SPO7 acts in negative regulation of phospholipid biosynthetic process [genetic interaction: PMID 15889145]
- SPO7 acts in nuclear envelope organization [mutant phenotype: PMID 9822591]
- SPO7 acts in reticulophagy [direct assay: PMID 31802527]
- SPO7 acts in regulation of phospholipid biosynthetic process [mutant phenotype: PMID 30201607]
Other statements:
- SPO7 (contributes to phosphoprotein phosphatase activity (input PAH1)) [direct assay: PMID 15889145]
- SPO7 (located in endoplasmic reticulum) [high throughput direct assay: PMID 26928762]
- SPO7 (located in membrane) [direct assay: PMID 9822591]
- SPO7 (part of Nem1-Spo7 phosphatase complex) [physical interaction: PMID 9822591]